Caption: Response to iron deficiency pathway and related gene expression. CK and -Fe represented control and iron deficiency stress, respectively
Paper: Comparative transcriptome and physiological analyses unveil differential responses of Panax ginseng adventitious roots to iron vs. zinc deficiency. Siyu Zhang, et al. Front Plant Sci. 2026 Jan 30;17(NA). PMC12901382, F6
Pathway figure: Response to iron deficiency pathway and related gene expression
